MNXR136173: Lysophospholipase L (acyl transfer to phosphatidylglycerol)

Reaction: sn-glycerol 3-phosphocholine (MNXM1369256) + acyl phosphatidylglycerol (MNXM91471) = Phosphatidylglycerol (Ecoli) (MNXM90562) + Acyl-glycerophosphocholine (MNXM91473)
Not balanced or not checked.
Compounds:
- sn-glycerol 3-phosphocholine (MNXM1369256; chebi:16870), C8H20NO6P, charge 0, SMILES C[N+](C)(C)CCOP(=O)([O-])OC[C@H](O)CO
- acyl phosphatidylglycerol (MNXM91471; seedM:cpd15649)
- Phosphatidylglycerol (Ecoli) (MNXM90562; biggM:pg_EC)
- Acyl-glycerophosphocholine (MNXM91473; biggM:agpc_EC)

The same reaction in each source database:
- ModelSEED rxn10086 (Lysophospholipase L (acyl transfer to phosphatidylglycerol); LPLIPA5): acyl-glycerophosphocholine + Phospatidylglycerol (Ecoli) = Glycerophosphocholine + acyl phosphatidylglycerol
